MIBiG BGC0003140: (+)-Aristolochene

Organism: Penicillium expansum MD-8 (NCBI taxon 27334)
Biosynthetic class: terpene, Sesquiterpene
Locus: JQFZ01000261, positions 7881-9308. Evidence linking the locus to the compound: Synthetic-bioinformatic natural product (syn-BNP) [doi:10.1021/acs.jafc.2c01885]
Annotation: completeness unknown, quality high, entry pending.

Compounds
(+)-Aristolochene: also called Aristolochene; C15H24, 204.1878 Da; class Sesquiterpenoid; SMILES C[C@H]1CCCC2=CC[C@@H](C[C@]12C)C(=C)C; structure evidence: NMR [doi:10.1021/acs.jafc.2c01885]; database ids pubchem:656496, npatlas:NPA001796

Only the terpene synthase was characterised, but there is a P450 upstream its locus, so Aristolochene may not be the final metabolite

Genes, in cluster order
PEX2_081870 (KGO52657.1; 331 aa, + strand): Terpenoid synthase. predicted role: biosynthetic; domains Terpene_synth_C

References: doi:10.1021/acs.jafc.2c01885